ATG16L2: innate immunity interactions
Curated in InnateDB. Organism: Homo sapiens.

- ATG16L2 interacts with ATG5 (physical association). two hybrid, PMID 21575909
- ATG16L2 physically interacts with ATG5 (physical interaction). pull down, PMID 21575909